HBA2: pathway-derived functional interactions
Reactome functional interaction network. Organism: Homo sapiens.

HBA2 is functionally linked, without direction, to [same complex, shared input] HBB.
HBA2 is functionally linked, without direction, to [same reaction] AHSP.